Cyclohex-2-enone
KEGG compound C02395
Also called: 2-Cyclohexen-1-one

## Properties
* Formula: C6H8O
* Exact mass: 96.0575
* Mol weight: 96.13

## Reactions
* Cyclohexanone + Acceptor <=> Cyclohex-2-enone + Reduced acceptor (R02234, EC 1.3.99.14)

## Cross-references
* CAS: 930-68-7
* PubChem: 5429
* ChEBI: 15977
* PDB-CCD: A2Q[PDBj]
* J-GLOBAL: J55.441C
